Caption: Biochemical effects of gene fusions cluster around tyrosine kinase (TK) signaling pathways, which alter the activity of intracellular proteins, and transcription factor (TF) activity, which control gene expression at the DNA level. Here we outline the examples of the Ras and PI-3K pathways, which are commonly involved downstream of TK activation and are frequently implicated in the oncogenic effects of gene fusions. PI-3K works via increased activity of the master regulator Akt, which controls many cellular processes including the nuclear TF NfκB. Likewise, the Ras-Raf-Mek-Erk pathway promotes activation of TFs, including Elk-1, which is a target of Erk. These signaling pathways and gene expression signatures result in the phenotypic qualities, such as invasiveness and increased proliferation, observed in cancers.
Paper: Oncogenic Gene Fusions in Epithelial Carcinomas. John R. Prensner, et al. Curr Opin Genet Dev. ;19(1):82-91. PMC2676581, F1
Pathway figure: Oncogenic Gene Fusions in Epithelial Carcinomas
